stearoyl-[acyl-carrier protein],reduced-ferredoxin:oxygen oxidoreductase (9,10 cis-dehydrogenating)
KEGG reaction R03370

## Equation
Octadecanoyl-[acyl-carrier protein] + 2 Reduced ferredoxin + Oxygen + 2 H+ <=> Oleoyl-[acyl-carrier protein] + 2 Oxidized ferredoxin + 2 H2O

## Compounds
- H2O (C00001, H2O)
- Oxygen (C00007, O2)
- H+ (C00080, H)
- Reduced ferredoxin (C00138)
- Oxidized ferredoxin (C00139)
- Oleoyl-[acyl-carrier protein] (C01203, C18H33OSR)
- Octadecanoyl-[acyl-carrier protein] (C04088, C18H35OSR)

## Substrate-product pairs
- Oleoyl-[acyl-carrier protein] / Octadecanoyl-[acyl-carrier protein] (RC00917)

## Pathways
- Fatty acid biosynthesis (map00061)
- Biosynthesis of unsaturated fatty acids (map01040)
- Fatty acid metabolism (map01212)

## Enzymes
- 1.14.99.7 Transferred to (EC 1.14.19.2)

## Orthologs
- acyl-[acyl-carrier protein] desaturase (FAB2, SSI2, K03921): Arabidopsis FTM1, SSI2, AT3G02610, AT3G02620, AT3G02630, AT5G16230, AT5G16240
- acyl-[acyl-carrier protein] desaturase (desA2, K03922)

## Cross-references
- RHEA: 11779
